Pathway figure: Key anti-inflammatory mechanisms mediated by ZnO nanoparticles, including NFKB pathway modulation, mast cell regulation, and inflammatory enzyme inhibition
Paper: Zinc Oxide Nanoparticles as Next-Generation Feed Additives: Bridging Antimicrobial Efficacy, Growth Promotion, and Sustainable Strategies in Animal Nutrition. Jiayi Yang, et al. Nanomaterials (Basel). 2025 Jul;15(13). PMC12251169, F3
Possible Homo sapiens genes, matched automatically to the figure's text: NPS, MPO, TSLP

Caption: Key anti-inflammatory mechanisms mediated by ZnO nanoparticles, including NF-κB pathway modulation, mast cell regulation, and inflammatory enzyme inhibition. Black arrows indicate promotion or activation of cytokines/proteins, while red arrows indicate inhibition or suppression
